MNXR137180: Delta(3,5)-Delta(2,4)-dienoyl-CoA isomerase

Reaction: trans-3-C16-CoA (MNXM13090) = trans-2-C16-CoA (MNXM5956)
Not balanced or not checked.

The same reaction in each source database:
- ModelSEED rxn12885 (Delta(3,5)-Delta(2,4)-dienoyl-CoA isomerase; DCI1_1): trans-3-C16-CoA = trans-2-C16-CoA
